Prl8a2 (MGI:MGI:894281)
GO-CAM causal activity model. Organism: Mus musculus.

Annotated activities:
- Prl8a2 acts causally upstream of or within maternal process involved in female pregnancy [mutant phenotype: PMID 17166917]
- Prl8a2 acts causally upstream of or within response to hypoxia [mutant phenotype: PMID 17166917]